MNXR107083: 3-oxopropanoate:NAD+ oxidoreductase

Reaction: NADH (MNXM10) + 2 H(+) (MNXM1) + malonate (MNXM730881) = 3-oxopropanoate (MNXM1368841) + NAD(+) (MNXM8) + H2O (WATER)
Mass and charge balanced.
Compounds:
- NADH (MNXM10; chebi:57945), C21H27N7O14P2, charge -2, SMILES NC(=O)C1=CN([C@@H]2O[C@H](COP(=O)([O-])OP(=O)([O-])OC[C@H]3O[C@@H](N4C=NC5=C4N=CN=C5N)[C@H](O)[C@@H]3O)[C@@H](O)[C@H]2O)C=CC1
- H(+) (MNXM1; mnx:PROTON), H, charge 1, SMILES [H+]
- malonate (MNXM730881; chebi:15792), C3H2O4, charge -2, SMILES O=C([O-])CC(=O)[O-]
- 3-oxopropanoate (MNXM1368841; chebi:33190), C3H3O3, charge -1, SMILES O=CCC(=O)[O-]
- NAD(+) (MNXM8; chebi:57540), C21H26N7O14P2, charge -1, SMILES NC(=O)C1=CC=C[N+]([C@@H]2O[C@H](COP(=O)([O-])OP(=O)([O-])OC[C@H]3O[C@@H](N4C=NC5=C4N=CN=C5N)[C@H](O)[C@@H]3O)[C@@H](O)[C@H]2O)=C1
- H2O (WATER; mnx:WATER), H2O, charge 0, SMILES [H]O[H]
EC numbers: 1.2.1.15 (malonate-semialdehyde dehydrogenase); 1.2.1.88 (L-glutamate gamma-semialdehyde dehydrogenase)

The same reaction in each source database:
- KEGG R01604 (3-oxopropanoate:NAD+ oxidoreductase): 3-Oxopropanoate + NAD+ + H2O <=> Malonate + NADH + H+
- Rhea 20045: 3-oxopropanoate + NAD(+) + H2O = malonate + NADH + 2 H(+)
- SABIO-RK 1751: NAD+ + H2O + 3-Oxopropanoate = NADH + H+ + Malonate
- ModelSEED rxn01172 (3-Oxopropanoate:NAD+ oxidoreductase; 3-oxopropanoate:NAD(P)+ oxidoreductase; R01604; malonate-semialdehyde dehydrogenase): H2O + NAD + 3-Oxopropanoate = NADH + 2 H+ + Malonate
